# ArgR regulon

Organism: Shewanella piezotolerans WP3
Source: RegPrecise 3
Regulator type: Transcription factor
Regulation mode: repressor (activator)
Size: 37 genes in 17 operons
Method: comparative genomics reconstruction; positions are relative to the first gene's start codon

Regulated operons:
- argW. Site: GTTGAATGAATATTCAAT at -90 (score 5.2). Genes: argW (swp_1256): Predicted arginine uptake transporter, COG3314 family.
- SO0762. Site: TATAAATATAAATGCACC at -151 (score 4.5). Genes: SO0762 (swp_3957): Isochorismate hydrolase (EC 3.3.2.1).
- SO3392. Sites: TTTGAATGTTTGTTCAAA at -83 (score 4.5); CTTGAATGATTATTCAAA at -59 (score 4.8); CTTGAATGTTCATTCAAG at -32 (score 4.4). Genes: SO3392 (swp_0975): NADH-dependent flavin oxidoreductase, Oye family.
- argC. Site: CCTAAATATATATTCAAA at -266 (score 4.5). Genes: argC (swp_2055): N-acetyl-gamma-glutamyl-phosphate reductase (EC 1.2.1.38).
- astC-astA-astD-SO0620. Site: TATGACTAAATATGCTTA at -244 (score 4). Genes: astC (swp_0747): Acetylornithine aminotransferase (EC 2.6.1.11) / N-succinyl-L,L-diaminopimelate aminotransferase (EC 2.6.1.17) / Succinylornithine transaminase (EC 2.6.1.81); astA (swp_0748): Arginine N-succinyltransferase (EC 2.3.1.109); astD (swp_0749): Succinylglutamic semialdehyde dehydrogenase (EC 1.2.1.71); SO0620 (swp_0750): Conserved hypothetical protein.
- argB-argF-argG-argH. Site: AATGCATAAAGATTCATT at -55 (score 4.9). Genes: argB (swp_2056): Acetylglutamate kinase (EC 2.7.2.8); argF (swp_2057): Ornithine carbamoyltransferase (EC 2.1.3.3); argG (swp_2058): Argininosuccinate synthase (EC 6.3.4.5); argH (swp_2059): Argininosuccinate lyase (EC 4.3.2.1).
- astB. Sites: ATTTCATTATTAGTCATC at -167 (score 4); TGTGCATTTTGATGCAAA at -135 (score 4.6). Genes: astB (swp_1743): Succinylarginine dihydrolase (EC 3.5.3.23).
- argA. Sites: AGTGATAATAAATGCTTT at -110 (score 3.7); ATTGCATTAAAATGCAAT at -89 (score 5.4). Genes: argA (swp_2207): N-acetylglutamate synthase (EC 2.3.1.1).
- aprE2. Sites: GTTGAATTTTTACTCAAT at -308 (score 5); GGTGAATATTAGTTAATT at -259 (score 4). Genes: aprE2 (swp_4207): Cold-active alkaline serine protease (EC 3.4.21.62).
- hisG-hisD-hisC-hisB-hisH-hisA-hisF-hisI. Site: GATTAATTTAAATGCATC at -292 (score 4.4). Genes: hisG (swp_3001): ATP phosphoribosyltransferase (EC 2.4.2.17); hisD (swp_3003): Histidinol dehydrogenase (EC 1.1.1.23); hisC (swp_3004): Histidinol-phosphate aminotransferase (EC 2.6.1.9); hisB (swp_3005): Histidinol-phosphatase (EC 3.1.3.15) / Imidazoleglycerol-phosphate dehydratase (EC 4.2.1.19); hisH (swp_3006): Imidazole glycerol phosphate synthase amidotransferase subunit (EC 2.4.2.-); hisA (swp_3007): Phosphoribosylformimino-5-aminoimidazole carboxamide ribotide isomerase (EC 5.3.1.16); hisF (swp_3008): Imidazole glycerol phosphate synthase cyclase subunit (EC 4.1.3.-); hisI (swp_3009): Phosphoribosyl-AMP cyclohydrolase (EC 3.5.4.19) / Phosphoribosyl-ATP pyrophosphatase (EC 3.6.1.31).
- argE. Sites: AATACTTAATAATTGAAC at -143 (score 3.4); TTTGAATATATATTTAGG at -27 (score 4.5). Genes: argE (swp_2054): Acetylornithine deacetylase (EC 3.5.1.16).
- SO2306. Site: TGTGAATACTTATTCACT at -104 (score 5). Genes: SO2306 (swp_2592): Cell division protein FtsK.
- gltB-gltD. Sites: TCTGCATAATTAGTCAAG at -355 (score 4.4); AGTGACTATCATTTCACT at -331 (score 4.3); TTTGCAATAAAAATCACT at -310 (score 4.3). Genes: gltB (swp_3803): Glutamate synthase [NADPH] large chain (EC 1.4.1.13); gltD (swp_3804): Glutamate synthase [NADPH] small chain (EC 1.4.1.13).
- omp(Arg). Sites: TGTGATTTTTAATGCCTC at -612 (score 4); AGTTCATTTAATATCAAA at -393 (score 3.7). Genes: omp(Arg) (swp_2362): TonB-dependent receptor.
- oadG-oadA-oadB. Sites: TATCAACAGAAATGCATA at -157 (score 3.6); TGTGAATAAATAGTGATT at -136 (score 4.4). Genes: oadG (swp_1378): Oxaloacetate decarboxylase gamma chain (EC 4.1.1.3); oadA (swp_1379): Oxaloacetate decarboxylase, alpha chain (EC 4.1.1.3); oadB (swp_1380): Oxaloacetate decarboxylase, beta chain (EC 4.1.1.3).
- argR. Site: CATGAATTTTTATTCAAT at -95 (score 5.3). Genes: argR (swp_4101): Arginine metabolism transcriptional regulator ArgR.
- ilvG-ilvM-ilvE-ilvD-ilvA. Site: CGTGATTATTAAATCACA at -189 (score 4.2). Genes: ilvG (swp_0359): Acetolactate synthase large subunit (EC 2.2.1.6); ilvM (swp_0360): Acetolactate synthase small subunit (EC 2.2.1.6); ilvE (swp_0361): Branched-chain amino acid aminotransferase (EC 2.6.1.42); ilvD (swp_0362): Dihydroxy-acid dehydratase (EC 4.2.1.9); ilvA (swp_0363): Threonine dehydratase biosynthetic (EC 4.3.1.19).

Biological process: Arginine degradation; Arginine biosynthesis
Effector: Arginine
Regulator family: ArgR
Regulator locus tag: swp_4101
Regulog: ArgR - Shewanellaceae
